Pathway: selenocysteinyl-tRNA(Sec) biosynthesis
Organism: Burkholderia pseudomallei (strain 1710b)

Class: Aminoacyl-tRNA biosynthesis

Sub-pathway: L-seryl-tRNA(Sec) from L-serine and tRNA(Sec)
Step 1 of 1: Serine--tRNA ligase, gene serS (BURPS1710b_3072), UniProt Q3JPQ8, EC 6.1.1.11
  tRNA(Ser) + L-serine + ATP = L-seryl-tRNA(Ser) + AMP + diphosphate + H(+) [RHEA:12292]
  tRNA(Sec) + L-serine + ATP = L-seryl-tRNA(Sec) + AMP + diphosphate + H(+) [RHEA:42580]
  Location: Cytoplasm
  Function: Catalyzes the attachment of serine to tRNA(Ser). Is also able to aminoacylate tRNA(Sec) with serine, to form the misacylated tRNA L-seryl-tRNA(Sec), which will be further converted into selenocysteinyl-tRNA(Sec).
  Evidence for the pathway: by sequence model
